# Avibactam tomilopil (USAN)
KEGG drug D12447

Properties
Formula: C14H23N3O8S
Exact mass: 393.1206
Mol weight: 393.42

Efficacy
Antibacterial, Cell wall biosynthesis inhibitor, beta-Lactamase inhibitor

Targets
beta-lactamases

Class
Antibacterial
DG01479  beta-Lactamase inhibitor

Classification
Drug groups > Antibacterial > DG01479  beta-Lactamase inhibitor > DG03242  Avibactam

Comment
Active form of prodrug: Avibactam
Chemical structure group: DG03242

Cross-references
CAS: 2245880-46-8
PubChem: 497620860
